Reaction: 3 H(+) (MNXM1) + 6-thio-IMP (MNXM3196) + ATP (MNXM3) = ADP (MNXM40333) + 6-Mercaptopurine ribonucleoside 5'-diphosphate (MNXM5568)
Mass and charge balanced.
Compounds:
- H(+) (MNXM1; mnx:PROTON), H, charge 1, SMILES [H+]
- 6-thio-IMP (MNXM3196; chebi:145875), C10H11N4O7PS, charge -2, SMILES O=P([O-])([O-])OC[C@H]1O[C@@H](N2C=NC3=C2N=CNC3=S)[C@H](O)[C@@H]1O
- ATP (MNXM3; chebi:30616), C10H12N5O13P3, charge -4, SMILES NC1=NC=NC2=C1N=CN2[C@@H]1O[C@H](COP(=O)([O-])OP(=O)([O-])OP(=O)([O-])[O-])[C@@H](O)[C@H]1O
- ADP (MNXM40333; chebi:456216), C10H12N5O10P2, charge -3, SMILES NC1=NC=NC2=C1N=CN2[C@@H]1O[C@H](COP(=O)([O-])OP(=O)([O-])[O-])[C@@H](O)[C@H]1O
- 6-Mercaptopurine ribonucleoside 5'-diphosphate (MNXM5568; chebi:80610), C10H14N4O10P2S, charge 0, SMILES O=P(O)(O)OP(=O)(O)OC[C@H]1O[C@@H](N2C=NC3=C2N=CN=C3S)[C@H](O)[C@@H]1O

The same reaction in each source database:
- KEGG: 6-Thioinosine-5'-monophosphate + ATP <=> 6-Mercaptopurine ribonucleoside 5'-diphosphate + ADP
- ModelSEED: ATP + 6-Thioinosine 5'-monophosphate = ADP + 6-Thioinosine-5'-diphosphate

Names: R08241
EC numbers: 2.7.4.-
Source identifiers: KEGG R08241, ModelSEED rxn12025
MetaNetX MNXR111798
